GTF3C5: pathway-derived functional interactions
Reactome functional interaction network. Organism: Homo sapiens.

GTF3C5 is functionally linked, without direction, to [same complex, shared input] BDP1, BRF1, CRCP, GTF3A, GTF3C1, GTF3C3, GTF3C4, NR3C1, POLR1C, POLR1D, POLR2E, POLR2F, POLR2H, POLR2K, POLR2L, POLR3A, POLR3B, POLR3C, POLR3D, POLR3E, POLR3F, POLR3G, POLR3GL, POLR3H, POLR3K, TBP.
GTF3C5 is functionally linked, without direction, to [same complex] GTF3C2, GTF3C6.